Organism: Homo sapiens
Source: CORUM
Cell line: HeLa S3 cells; HEK293 cells
Purification: anti tag coimmunoprecipitation; pull down
Reference: PMID 18838386

Subunits (14):
- DR1 (down-regulator of transcription 1): Protein Dr1
- KAT14 (lysine acetyltransferase 14): Cysteine-rich protein 2-binding protein
- KAT2A (lysine acetyltransferase 2A): Histone acetyltransferase KAT2A
- MAP3K7 (mitogen-activated protein kinase kinase kinase 7): Mitogen-activated protein kinase kinase kinase 7
- MBIP (MAP3K12 binding inhibitory protein 1): MAP3K12-binding inhibitory protein 1
- POLE3 (DNA polymerase epsilon 3, accessory subunit): DNA polymerase epsilon subunit 3
- POLE4 (DNA polymerase epsilon 4, accessory subunit): DNA polymerase epsilon subunit 4
- SGF29 (SAGA complex associated factor 29): SAGA-associated factor 29
- TADA2A (transcriptional adaptor 2A): Transcriptional adapter 2-alpha
- TADA3 (transcriptional adaptor 3): Transcriptional adapter 3
- UBAP2L (ubiquitin associated protein 2 like): Ubiquitin-associated protein 2-like
- WDR5 (WD repeat domain 5): WD repeat-containing protein 5
- YEATS2 (YEATS domain containing 2): YEATS domain-containing protein 2
- ZZZ3 (zinc finger ZZ-type containing 3): ZZ-type zinc finger-containing protein 3

Complex: ATAC complex, YEATS2-linked
The authors indicate that the interaction of UBAP2L to ATAC complex is only weak, but is observed under physiological salt concentrations.
Synonyms: HAT complex ATAC; Histone acetyltransferase complex ATAC
Functions: histone acetyltransferase activity; nucleus
Drugs: We have not found any information about the effect of cytarabine or gemcitabine on the ATAC complex, YEATS2-linked.
